Cell Envelope Biosynthesis in Escherichia coli str. K-12 substr. MG1655
Subsystem of iML1515, a genome-scale metabolic model of Escherichia coli str. K-12 substr. MG1655. It holds 138 reactions and 58 genes.

- D-Glucosamine 1-phosphate <=> D-Glucosamine 6-phosphate in the cytosol. Phosphoglucosamine mutase (EC 5.4.2.10), encoded by glmM [b3176]. Rhea 23427, 23425; KEGG R02060; MetaNetX MNXR102526.
- D-Glutamate <=> L-Glutamate in the cytosol. Glutamate racemase (EC 5.1.1.3), encoded by murI [b3967]. Rhea 12813, 12814; KEGG R00260; MetaNetX MNXR100288.
- DTDP-4-dehydro-6-deoxy-D-glucose + L-Glutamate => 2-Oxoglutarate + DTDP-4-amino-4,6-dideoxy-D-galactose in the cytosol. DTDP-4-amino-4,6-dideoxy-D-glucose transaminase (EC 2.6.1.59), encoded by wecE [b3791]. Rhea 28633, 28632; KEGG R04438; MetaNetX MNXR104758.
- Acetyl-CoA + DTDP-4-amino-4,6-dideoxy-D-galactose => CoA + DTDP-4-acetamido-4,6-dideoxy-D-galactose + H+ in the cytosol. DTDP-4-amino-4,6-dideoxy-D-glucose acetyltransferase (EC 2.3.1.210), encoded by rffC [b3790]. Rhea 34445, 34443; KEGG R10142; MetaNetX MNXR104757.
- DTDP-4-acetamido-4,6-dideoxy-D-galactose + Undecaprenyl-diphospho-N-acetylglucosamine-N-acetylmannosaminuronate => DTDP + H+ + Undecaprenyl-diphospho N-acetylglucosamine-N-acetylmannosaminuronate-N-acetamido-4,6-dideoxy-D-galactose in the cytosol. DTDP-N-4-acetamido-4,6-dideoxy-D-galactose transferase (EC 2.4.1.325), encoded by wecF [b4481]. MetaNetX MNXR95151.
- DTTP + D-Glucose 1-phosphate + H+ => DTDPglucose + Diphosphate in the cytosol. Glucose-1-phosphate thymidylyltransferase (EC 2.7.7.24), encoded by rfbA [b2039] or rffH [b3789]. Rhea 15226, 15227; KEGG R02328; MetaNetX MNXR99846.
- DTDPglucose => DTDP-4-dehydro-6-deoxy-D-glucose + H2O in the cytosol. DTDPglucose 4,6-dehydratase (EC 4.2.1.46), encoded by rffG [b3788] or rfbB [b2041]. Rhea 17221, 17222; KEGG R06513; MetaNetX MNXR104761.
- DTDP-4-dehydro-6-deoxy-D-glucose => DTDP-4-dehydro-6-deoxy-L-mannose in the cytosol. DTDP-4-dehydrorhamnose 3,5-epimerase (EC 5.1.3.13), encoded by rfbC [b2038]. Rhea 16970, 16969; KEGG R06514; MetaNetX MNXR104759.
- DTDP-4-dehydro-6-deoxy-L-mannose + H+ + NADPH => DTDP-L-rhamnose + NADP+ in the cytosol. DTDP-4-dehydrorhamnose reductase (EC 1.1.1.133), encoded by rfbD [b2040]. Rhea 21796, 21797; KEGG R02777; MetaNetX MNXR104760.
- UDPgalactose => UDP-D-galacto-1,4-furanose in the cytosol. UDPgalactopyranose mutase (EC 5.4.99.9), encoded by glf [b2036]. Rhea 24135, 24134; KEGG R00505; MetaNetX MNXR105058.
- D-Glucose 1-phosphate + H+ + UTP => Diphosphate + UDPglucose in the cytosol. UTP-glucose-1-phosphate uridylyltransferase (irreversible) (EC 2.7.7.9, 2.7.7.64), encoded by galU [b1236]. Rhea 19889, 19892; KEGG R00289; MetaNetX MNXR143121.
- H2O + 2 NAD+ + UDPglucose => 3 H+ + 2 NADH + UDP-D-glucuronate in the cytosol. UDPglucose 6-dehydrogenase (EC 1.1.1.22), encoded by ugd [b2028]. Rhea 23598, 23599; KEGG R00286; MetaNetX MNXR141783.
- Undecaprenyl phosphate + UDPglucose <=> Undecaprenol-diphosphate-glucose + UMP in the cytosol. Undecaprenyl-phosphate glucose phosphotransferase, encoded by wcaJ [b2047].
- Acetyl-CoA + D-Glucosamine 1-phosphate => N-Acetyl-D-glucosamine 1-phosphate + CoA + H+ in the cytosol. Glucosamine-1-phosphate N-acetyltransferase (EC 2.3.1.4, 2.3.1.157), encoded by glmU [b3730]. MetaNetX MNXR99841.
- N-Acetyl-D-glucosamine 1-phosphate + H+ + UTP => Diphosphate + UDP-N-acetyl-D-glucosamine in the cytosol. UDP-N-acetylglucosamine diphosphorylase (EC 2.7.7.23), encoded by glmU [b3730]. MetaNetX MNXR105033.
- Phosphoenolpyruvate + UDP-N-acetyl-D-glucosamine => Phosphate + UDP-N-acetyl-3-O-(1-carboxyvinyl)-D-glucosamine in the cytosol. UDP-N-acetylglucosamine 1-carboxyvinyltransferase (EC 2.5.1.7), encoded by murA [b3189]. Rhea 18681, 18682; KEGG R00660; MetaNetX MNXR105032.
- H+ + NADPH + UDP-N-acetyl-3-O-(1-carboxyvinyl)-D-glucosamine => NADP+ + UDP-N-acetylmuramate in the cytosol. UDP-N-acetylenolpyruvoylglucosamine reductase (EC 1.3.1.98), encoded by murB [b3972]. Rhea 12251, 12250; KEGG R03192; MetaNetX MNXR141027.
- L-Alanine + ATP + UDP-N-acetylmuramate => ADP + H+ + Phosphate + UDP-N-acetylmuramoyl-L-alanine in the cytosol. UDP-N-acetylmuramoyl-L-alanine synthetase (EC 6.3.2.8), encoded by murC [b0091]. Rhea 23372, 23374; KEGG R03193; MetaNetX MNXR141024.
- ATP + D-Glutamate + UDP-N-acetylmuramoyl-L-alanine => ADP + H+ + Phosphate + UDP-N-acetylmuramoyl-L-alanyl-D-glutamate in the cytosol. UDP-N-acetylmuramoyl-L-alanyl-D-glutamate synthetase (EC 6.3.2.9), encoded by murD [b0088]. Rhea 16430, 16429; KEGG R02783; MetaNetX MNXR105038.
- Meso-2,6-Diaminoheptanedioate + ATP + UDP-N-acetylmuramoyl-L-alanyl-D-glutamate => ADP + H+ + Phosphate + UDP-N-acetylmuramoyl-L-alanyl-D-gamma-glutamyl-meso-2,6-diaminopimelate in the cytosol. UDP-N-acetylmuramoyl-L-alanyl-D-glutamyl-meso-2,6-diaminopimelate synthetase (EC 6.3.2.13), encoded by murE [b0085]. MetaNetX MNXR105013.
- D-Alanyl-D-alanine + ATP + UDP-N-acetylmuramoyl-L-alanyl-D-gamma-glutamyl-meso-2,6-diaminopimelate => ADP + H+ + Phosphate + UDP-N-acetylmuramoyl-L-alanyl-D-glutamyl-meso-2,6-diaminopimeloyl-D-alanyl-D-alanine in the cytosol. UDP-N-acetylmuramoyl-L-alanyl-D-glutamyl-meso-2,6-diaminopimeloyl-D-alanyl-D-alanine synthetase (EC 6.3.2.10), encoded by murF [b0086]. MetaNetX MNXR105094.
- Undecaprenyl phosphate + UDP-N-acetylmuramoyl-L-alanyl-D-glutamyl-meso-2,6-diaminopimeloyl-D-alanyl-D-alanine => Undecaprenyl-diphospho-N-acetylmuramoyl-L-alanyl-D-glutamyl-meso-2,6-diaminopimeloyl-D-alanyl-D-alanine + UMP in the cytosol. Phospho-N-acetylmuramoyl-pentapeptide-transferase (meso-2,6-diaminopimelate) (EC 2.7.8.13), encoded by mraY [b0087]. MetaNetX MNXR102373.
- UDP-N-acetyl-D-glucosamine + Undecaprenyl-diphospho-N-acetylmuramoyl-L-alanyl-D-glutamyl-meso-2,6-diaminopimeloyl-D-alanyl-D-alanine => H+ + Undecaprenyl-diphospho-N-acetylmuramoyl-(N-acetylglucosamine)-L-ala-D-glu-meso-2,6-diaminopimeloyl-D-ala-D-ala + UDP in the cytosol. UDP-N-acetylglucosamine-N-acetylmuramyl-(pentapeptide)pyrophosphoryl-undecaprenol N-acetylglucosamine transferase (EC 2.4.1.227), encoded by murG [b0090]. Rhea 31228, 31227; KEGG R05032, R06174; MetaNetX MNXR139325.
- UDP-N-acetyl-D-glucosamine <=> UDP-N-acetyl-D-mannosamine in the cytosol. UDP-N-acetylglucosamine 2-epimerase (EC 5.1.3.14), encoded by wecB [b3786]. Rhea 17214, 17215; KEGG R00420; MetaNetX MNXR141025.
- H2O + 2 NAD+ + UDP-N-acetyl-D-mannosamine => 3 H+ + 2 NADH + UDP-N-acetyl-D-mannosaminouronate in the cytosol. UDP-N-acetyl-D-mannosamine oxidoreductase (EC 1.1.1.336), encoded by wecC [b3787]. Rhea 25782, 25780; KEGG R03317; MetaNetX MNXR141283.
- UDP-N-acetyl-D-mannosaminouronate + Undecaprenyl diphospho N-acetyl-glucosamine => H+ + UDP + Undecaprenyl-diphospho-N-acetylglucosamine-N-acetylmannosaminuronate in the cytosol. UDP-N-acetyl-D-mannosaminuronic acid transferase (EC 2.4.1.180), encoded by rffM [b3794]. Rhea 28367, 28369; KEGG R04477; MetaNetX MNXR95274.
- UDP-N-acetyl-D-glucosamine + Undecaprenyl phosphate => UMP + Undecaprenyl diphospho N-acetyl-glucosamine in the cytosol. UDP-N-acetylglucosamine:undecaprenylphosphate N-acetylglucosamine -1-phosphate transferase, encoded by wecA [b3784]. MetaNetX MNXR95251.
- Poly-?-1,6-N-acetyl-D-glucosamine + UDP <=> UDP-N-acetyl-D-glucosamine in the cytosol. Poly-?-1,6-N-acetyl-D-glucosamine synthase, encoded by pgaD [b1021] and pgaC [b1022].
- D-Fructose 6-phosphate + L-Glutamine => D-Glucosamine 6-phosphate + L-Glutamate in the cytosol. Glutamine-fructose-6-phosphate transaminase (EC 2.6.1.16), encoded by glmS [b3729]. MetaNetX MNXR100107.
- Ethanolamine => Acetaldehyde + Ammonium in the cytosol. Ethanolamine ammonia-lyase (EC 4.3.1.7), encoded by eutB [b2441] and eutC [b2440]. Rhea 15313, 15314; KEGG R00749; MetaNetX MNXR97968.
- H2O + 1D-myo-Inositol 1-phosphate => Myo-Inositol + Phosphate in the cytosol. Myo-inositol 1-phosphatase (EC 3.1.3.25), encoded by suhB [b2533]. Rhea 27670, 27671; KEGG R01185; MetaNetX MNXR101570.
- ATP [cytosol] + CoA [cytosol] + H+ [periplasm] + Hexadecanoate (n-C16:0) [periplasm] => AMP [cytosol] + H+ [cytosol] + Palmitoyl-CoA (n-C16:0CoA) [cytosol] + Diphosphate [cytosol]. Fatty-acid-CoA ligase (hexadecanoate transport via vectoral Co-A coupling), encoded by fadK [b1701] or fadD [b1805]. Rhea 51716, 51719; MetaNetX MNXR99155.
- H2O + Palmitoyl-CoA (n-C16:0CoA) => CoA + H+ + Hexadecanoate (n-C16:0) in the cytosol. Fatty-acid-CoA thioesterase (hexadecanoate) (EC 3.1.2.22, 3.1.2.2), encoded by tesB [b0452]. Rhea 16648, 16645; KEGG R01274; MetaNetX MNXR99131.
- Acyl carrier protein + ATP + Hexadecanoate (n-C16:0) => AMP + Palmitoyl-ACP (n-C16:0ACP) + Diphosphate in the cytosol. Acyl-[acyl-carrier-protein] synthetase  (n-C16:0) (EC 6.2.1.20), encoded by acpP [b1094] and aas [b2836]. MetaNetX MNXR95142.
- H+ + Malonyl-[acyl-carrier protein] + Palmitoyl-ACP (n-C16:0ACP) => 3-Oxooctadecanoyl-[acyl-carrier protein] + Acyl carrier protein + CO2 in the cytosol. 3-oxoacyl-[acyl-carrier-protein] synthase (n-C18:0) (EC 2.3.1.41), encoded by fabF [b1095] or fabB [b2323]. MetaNetX MNXR94961.
- 3-Oxooctadecanoyl-[acyl-carrier protein] + H+ + NADPH <=> (R)-3-Hydroxyoctadecanoyl-[acyl-carrier protein] + NADP+ in the cytosol. 3-oxoacyl-[acyl-carrier-protein] reductase (n-C18:0) (EC 1.1.1.100), encoded by fabG [b1093]. MetaNetX MNXR94948.
- (R)-3-Hydroxyoctadecanoyl-[acyl-carrier protein] => H2O + Trans-octadec-2-enoyl-[acyl-carrier protein] in the cytosol. 3-hydroxyacyl-[acyl-carrier-protein] dehydratase (n-C18:0) (EC 4.2.1.61, 4.2.1.-, 2.3.1.-), encoded by fabA [b0954] or fabZ [b0180]. KEGG R07764; MetaNetX MNXR94883.
- H+ + NADH + Trans-octadec-2-enoyl-[acyl-carrier protein] => NAD+ + Octadecanoyl-ACP (n-C18:0ACP) in the cytosol. Enoyl-[acyl-carrier-protein] reductase (NADH) (n-C18:0) (EC 1.3.1.9), encoded by fabI [b1288]. MetaNetX MNXR97859.
- H+ + NADPH + Trans-octadec-2-enoyl-[acyl-carrier protein] => NADP+ + Octadecanoyl-ACP (n-C18:0ACP) in the cytosol. Enoyl-[acyl-carrier-protein] reductase (NADPH) (n-C18:0) (EC 1.3.1.10), encoded by fabI [b1288]. MetaNetX MNXR97860.
- Acyl carrier protein + ATP + Tetradecanoate (n-C14:0) => AMP + Myristoyl-ACP (n-C14:0ACP) + Diphosphate in the cytosol. Acyl-[acyl-carrier-protein] synthetase (n-C14:0) (EC 6.2.1.20), encoded by acpP [b1094] and aas [b2836]. MetaNetX MNXR95138.
- H+ + Malonyl-[acyl-carrier protein] + Myristoyl-ACP (n-C14:0ACP) => 3-Oxohexadecanoyl-[acyl-carrier protein] + Acyl carrier protein + CO2 in the cytosol. 3-oxoacyl-[acyl-carrier-protein] synthase (n-C16:0) (EC 2.3.1.86), encoded by fabB [b2323] or fabF [b1095]. MetaNetX MNXR94959.
- 3-Oxohexadecanoyl-[acyl-carrier protein] + H+ + NADPH <=> R-3-hydroxypalmitoyl-[acyl-carrier protein] + NADP+ in the cytosol. 3-oxoacyl-[acyl-carrier-protein] reductase (n-C16:0) (EC 2.3.1.86, 2.3.1.-, 2.3.1.85, 1.1.1.100), encoded by fabG [b1093]. KEGG R04543; MetaNetX MNXR94946.
- R-3-hydroxypalmitoyl-[acyl-carrier protein] => H2O + Trans-Hexadec-2-enoyl-[acyl-carrier protein] in the cytosol. 3-hydroxyacyl-[acyl-carrier-protein] dehydratase (n-C16:0) (EC 2.3.1.85, 2.3.1.86, 4.2.1.61, 4.2.1.59, 2.3.1.-), encoded by fabA [b0954] or fabZ [b0180]. KEGG R04544; MetaNetX MNXR94881.
- H+ + NADPH + Trans-Hexadec-2-enoyl-[acyl-carrier protein] => NADP+ + Palmitoyl-ACP (n-C16:0ACP) in the cytosol. Enoyl-[acyl-carrier-protein] reductase (NADPH) (n-C16:0) (EC 1.3.1.10), encoded by fabI [b1288]. MetaNetX MNXR97856.
- H2O + Palmitoyl-ACP (n-C16:0ACP) => Acyl carrier protein + H+ + Hexadecanoate (n-C16:0) in the cytosol. Fatty-acyl-ACP hydrolase (EC 3.1.2.14), encoded by acpH [b0404]. MetaNetX MNXR99097.
- Acyl carrier protein + ATP + Tetradecenoate (n-C14:1) => AMP + Diphosphate + Cis-tetradec-7-enoyl-[acyl-carrier protein] (n-C14:1) in the cytosol. Acyl-[acyl-carrier-protein] synthetase  (n-C14:1) (EC 6.2.1.20), encoded by acpP [b1094] and aas [b2836]. MetaNetX MNXR95141.
- H+ + Malonyl-[acyl-carrier protein] + Cis-tetradec-7-enoyl-[acyl-carrier protein] (n-C14:1) => 3-oxo-cis-palm-9-eoyl-[acyl-carrier protein] + Acyl carrier protein + CO2 in the cytosol. 3-oxoacyl-[acyl-carrier-protein] synthase (n-C16:1) (EC 2.3.1.41), encoded by fabB [b2323]. MetaNetX MNXR94960.
- 3-oxo-cis-palm-9-eoyl-[acyl-carrier protein] + H+ + NADPH => (R)-3-hydroxy-cis-palm-9-eoyl-[acyl-carrier protein] + NADP+ in the cytosol. 3-oxoacyl-[acyl-carrier-protein] reductase (n-C16:1) (EC 1.1.1.100), encoded by fabG [b1093]. MetaNetX MNXR94947.
- (R)-3-hydroxy-cis-palm-9-eoyl-[acyl-carrier protein] => H2O + Trans-3-cis-9-palmitoleoyl-[acyl-carrier protein] in the cytosol. 3-hydroxyacyl-[acyl-carrier-protein] dehydratase (n-C16:1) (EC 4.2.1.61), encoded by fabA [b0954] or fabZ [b0180]. MetaNetX MNXR94882.
- H+ + NADH + Trans-3-cis-9-palmitoleoyl-[acyl-carrier protein] => Cis-hexadec-9-enoyl-[acyl-carrier protein] (n-C16:1) + NAD+ in the cytosol. Enoyl-[acyl-carrier-protein] reductase (NADH) (n-C16:1) (EC 1.3.1.9), encoded by fabI [b1288]. MetaNetX MNXR97857.
- H+ + Cis-hexadec-9-enoyl-[acyl-carrier protein] (n-C16:1) + Malonyl-[acyl-carrier protein] => 3-oxo-cis-vacc-11-enoyl-[acyl-carrier protein] + Acyl carrier protein + CO2 in the cytosol. 3-oxoacyl-[acyl-carrier-protein] synthase (n-C18:1) (EC 2.3.1.179), encoded by fabF [b1095]. MetaNetX MNXR94962.
- 3-oxo-cis-vacc-11-enoyl-[acyl-carrier protein] + H+ + NADPH => (R)-3-hydroxy-cis-vacc-11-enoyl-[acyl-carrier protein] + NADP+ in the cytosol. 3-oxoacyl-[acyl-carrier-protein] reductase (n-C18:1) (EC 1.1.1.100), encoded by fabG [b1093]. MetaNetX MNXR94949.
- (R)-3-hydroxy-cis-vacc-11-enoyl-[acyl-carrier protein] => H2O + Trans-3-cis-11-vacceoyl-[acyl-carrier protein] in the cytosol. 3-hydroxyacyl-[acyl-carrier-protein] dehydratase (n-C18:1) (EC 4.2.1.61), encoded by fabA [b0954] or fabZ [b0180]. MetaNetX MNXR94884.
- H+ + NADH + Trans-3-cis-11-vacceoyl-[acyl-carrier protein] => NAD+ + Cis-octadec-11-enoyl-[acyl-carrier protein] (n-C18:1) in the cytosol. Enoyl-[acyl-carrier-protein] reductase (NADH) (n-C18:1) (EC 1.3.1.9), encoded by fabI [b1288]. MetaNetX MNXR97861.
- H+ + NADPH + Trans-3-cis-11-vacceoyl-[acyl-carrier protein] => NADP+ + Cis-octadec-11-enoyl-[acyl-carrier protein] (n-C18:1) in the cytosol. Enoyl-[acyl-carrier-protein] reductase (NADPH) (n-C18:1) (EC 1.3.1.10), encoded by fabI [b1288]. MetaNetX MNXR97862.
- Acyl carrier protein + ATP + Hexadecenoate (n-C16:1) => AMP + Cis-hexadec-9-enoyl-[acyl-carrier protein] (n-C16:1) + Diphosphate in the cytosol. Acyl-[acyl-carrier-protein] synthetase  (n-C16:1), encoded by aas [b2836] and acpP [b1094]. MetaNetX MNXR95143.
- H2O + Cis-hexadec-9-enoyl-[acyl-carrier protein] (n-C16:1) => Acyl carrier protein + H+ + Hexadecenoate (n-C16:1) in the cytosol. Fatty-acyl-ACP hydrolase (EC 3.1.2.14), encoded by acpH [b0404]. MetaNetX MNXR99103.
- Acyl carrier protein + ATP + Octadecenoate (n-C18:1) => AMP + Cis-octadec-11-enoyl-[acyl-carrier protein] (n-C18:1) + Diphosphate in the cytosol. Acyl-[acyl-carrier-protein] synthetase  (n-C18:1), encoded by acpP [b1094] and aas [b2836]. MetaNetX MNXR95144.
- Acyl carrier protein + ATP + Decanoate (n-C10:0) => AMP + Decanoyl-ACP (n-C10:0ACP) + Diphosphate in the cytosol. Acyl-[acyl-carrier-protein] synthetase  (n-C10:0) (EC 6.2.1.20), encoded by acpP [b1094] and aas [b2836]. MetaNetX MNXR95147.
- Decanoyl-ACP (n-C10:0ACP) + H+ + Malonyl-[acyl-carrier protein] => 3-Oxododecanoyl-[acyl-carrier protein] + Acyl carrier protein + CO2 in the cytosol. 3-oxoacyl-[acyl-carrier-protein] synthase (n-C12:0) (EC 2.3.1.86), encoded by fabF [b1095] or fabB [b2323]. MetaNetX MNXR94955.
- 3-Oxododecanoyl-[acyl-carrier protein] + H+ + NADPH <=> (R)-3-Hydroxydodecanoyl-[acyl-carrier protein] + NADP+ in the cytosol. 3-oxoacyl-[acyl-carrier-protein] reductase (n-C12:0) (EC 2.3.1.86, 2.3.1.-, 2.3.1.85, 1.1.1.100), encoded by fabG [b1093]. KEGG R04964; MetaNetX MNXR94942.
- (R)-3-Hydroxydodecanoyl-[acyl-carrier protein] => H2O + Trans-Dodec-2-enoyl-[acyl-carrier protein] in the cytosol. 3-hydroxyacyl-[acyl-carrier-protein] dehydratase (n-C12:0) (EC 2.3.1.85, 4.2.1.58, 4.2.1.60, 2.3.1.86, 4.2.1.61, 4.2.1.59, 2.3.1.-), encoded by fabZ [b0180] or fabA [b0954]. KEGG R04965; MetaNetX MNXR94877.
- H+ + NADPH + Trans-Dodec-2-enoyl-[acyl-carrier protein] => Dodecanoyl-ACP (n-C12:0ACP) + NADP+ in the cytosol. Enoyl-[acyl-carrier-protein] reductase (NADPH) (n-C12:0) (EC 2.3.1.86), encoded by fabI [b1288]. MetaNetX MNXR97848.
- Dodecanoyl-ACP (n-C12:0ACP) + H+ + Malonyl-[acyl-carrier protein] => 3-Oxotetradecanoyl-[acyl-carrier protein] + Acyl carrier protein + CO2 in the cytosol. 3-oxoacyl-[acyl-carrier-protein] synthase (n-C14:0) (EC 2.3.1.86), encoded by fabB [b2323] or fabF [b1095]. MetaNetX MNXR94957.
- 3-Oxotetradecanoyl-[acyl-carrier protein] + H+ + NADPH <=> (R)-3-Hydroxytetradecanoyl-[acyl-carrier protein] + NADP+ in the cytosol. 3-oxoacyl-[acyl-carrier-protein] reductase (n-C14:0) (EC 2.3.1.86, 2.3.1.-, 2.3.1.85, 1.1.1.100), encoded by fabG [b1093]. KEGG R04566; MetaNetX MNXR94944.
- (R)-3-Hydroxytetradecanoyl-[acyl-carrier protein] => H2O + Trans-Tetradec-2-enoyl-[acyl-carrier protein] in the cytosol. 3-hydroxyacyl-[acyl-carrier-protein] dehydratase (n-C14:0) (EC 2.3.1.85, 2.3.1.86, 4.2.1.61, 4.2.1.59, 2.3.1.-), encoded by fabA [b0954] or fabZ [b0180]. KEGG R04568; MetaNetX MNXR94879.
- H+ + NADH + Trans-Tetradec-2-enoyl-[acyl-carrier protein] => Myristoyl-ACP (n-C14:0ACP) + NAD+ in the cytosol. Enoyl-[acyl-carrier-protein] reductase (NADH) (n-C14:0) (EC 2.3.1.-), encoded by fabI [b1288]. MetaNetX MNXR97851.
- H2O + Myristoyl-ACP (n-C14:0ACP) => Acyl carrier protein + H+ + Tetradecanoate (n-C14:0) in the cytosol. Fatty-acyl-ACP hydrolase (EC 3.1.2.14), encoded by acpH [b0404]. MetaNetX MNXR99089.
- Acyl carrier protein + ATP + Octanoate (n-C8:0) => AMP + Octanoyl-ACP (n-C8:0ACP) + Diphosphate in the cytosol. Acyl-[acyl-carrier-protein] synthetase  (n-C8:0) (EC 6.2.1.), encoded by acpP [b1094] and aas [b2836]. MetaNetX MNXR95148.
- H+ + Malonyl-[acyl-carrier protein] + Octanoyl-ACP (n-C8:0ACP) => 3-Oxodecanoyl-[acyl-carrier protein] + Acyl carrier protein + CO2 in the cytosol. 3-oxoacyl-[acyl-carrier-protein] synthase (n-C10:0) (EC 2.3.1.86), encoded by fabB [b2323] or fabF [b1095]. MetaNetX MNXR94954.
- 3-Oxodecanoyl-[acyl-carrier protein] + H+ + NADPH <=> (R)-3-Hydroxydecanoyl-[acyl-carrier protein] + NADP+ in the cytosol. 3-oxoacyl-[acyl-carrier-protein] reductase (n-C10:0) (EC 2.3.1.86, 2.3.1.-, 2.3.1.85, 1.1.1.100), encoded by fabG [b1093]. KEGG R04534; MetaNetX MNXR94941.
- (R)-3-Hydroxydecanoyl-[acyl-carrier protein] => H2O + Trans-Dec-2-enoyl-[acyl-carrier protein] in the cytosol. 3-hydroxyacyl-[acyl-carrier-protein] dehydratase (n-C10:0) (EC 2.3.1.85, 4.2.1.58, 4.2.1.60, 2.3.1.86, 4.2.1.61, 4.2.1.59, 2.3.1.-), encoded by fabA [b0954] or fabZ [b0180]. KEGG R04535; MetaNetX MNXR94876.
- Trans-Dec-2-enoyl-[acyl-carrier protein] <=> Cis-dec-3-enoyl-[acyl-carrier protein] (n-C10:1) in the cytosol. Trans-2-decenoyl-ACP isomerase, encoded by fabA [b0954]. MetaNetX MNXR104659.
- Cis-dec-3-enoyl-[acyl-carrier protein] (n-C10:1) + H+ + Malonyl-[acyl-carrier protein] => 3-oxo-cis-dodec-5-enoyl-[acyl-carrier protein] + Acyl carrier protein + CO2 in the cytosol. 3-oxoacyl-[acyl-carrier-protein] synthase (n-C12:1) (EC 2.3.1.41), encoded by fabB [b2323]. MetaNetX MNXR94956.
- 3-oxo-cis-dodec-5-enoyl-[acyl-carrier protein] + H+ + NADPH => (R)-3-hydroxy-cis-dodec-5-enoyl-[acyl-carrier protein] + NADP+ in the cytosol. 3-oxoacyl-[acyl-carrier-protein] reductase (n-C12:1) (EC 1.1.1.100), encoded by fabG [b1093]. MetaNetX MNXR94943.
- (R)-3-hydroxy-cis-dodec-5-enoyl-[acyl-carrier protein] => H2O + Trans-3-cis-5-dodecenoyl-[acyl-carrier protein] in the cytosol. 3-hydroxyacyl-[acyl-carrier-protein] dehydratase (n-C12:1) (EC 4.2.1.61), encoded by fabA [b0954] or fabZ [b0180]. MetaNetX MNXR94878.
- H+ + NADPH + Trans-3-cis-5-dodecenoyl-[acyl-carrier protein] => Cis-dodec-5-enoyl-[acyl-carrier protein] (n-C12:1) + NADP+ in the cytosol. Enoyl-[acyl-carrier-protein] reductase (NADPH) (n-C12:1) (EC 1.3.1.10), encoded by fabI [b1288]. MetaNetX MNXR97850.
- Cis-dodec-5-enoyl-[acyl-carrier protein] (n-C12:1) + H+ + Malonyl-[acyl-carrier protein] => 3-oxo-cis-myristol-7-eoyl-[acyl-carrier protein] + Acyl carrier protein + CO2 in the cytosol. 3-oxoacyl-[acyl-carrier-protein] synthase (n-C14:1) (EC 2.3.1.41), encoded by fabB [b2323]. MetaNetX MNXR94958.
- 3-oxo-cis-myristol-7-eoyl-[acyl-carrier protein] + H+ + NADPH => (R)-3-hydroxy-cis-myristol-7-eoyl-[acyl-carrier protein] + NADP+ in the cytosol. 3-oxoacyl-[acyl-carrier-protein] reductase (n-C14:1) (EC 1.1.1.100), encoded by fabG [b1093]. MetaNetX MNXR94945.
- (R)-3-hydroxy-cis-myristol-7-eoyl-[acyl-carrier protein] => H2O + Trans-3-cis-7-myristoleoyl-[acyl-carrier protein] in the cytosol. 3-hydroxyacyl-[acyl-carrier-protein] dehydratase (n-C14:1) (EC 4.2.1.61), encoded by fabA [b0954] or fabZ [b0180]. MetaNetX MNXR94880.
- H+ + NADPH + Trans-3-cis-7-myristoleoyl-[acyl-carrier protein] => NADP+ + Cis-tetradec-7-enoyl-[acyl-carrier protein] (n-C14:1) in the cytosol. Enoyl-[acyl-carrier-protein] reductase (NADPH) (n-C14:1) (EC 1.3.1.10), encoded by fabI [b1288]. MetaNetX MNXR97854.
- H2O + Cis-tetradec-7-enoyl-[acyl-carrier protein] (n-C14:1) => Acyl carrier protein + H+ + Tetradecenoate (n-C14:1) in the cytosol. Fatty-acyl-ACP hydrolase (EC 3.1.2.14), encoded by acpH [b0404]. MetaNetX MNXR99093.
- Acyl carrier protein + ATP + Octadecanoate (n-C18:0) => AMP + Octadecanoyl-ACP (n-C18:0ACP) + Diphosphate in the cytosol. Acyl-[acyl-carrier-protein] synthetase  (n-C18:0) (EC 6.2.1.20), encoded by acpP [b1094] and aas [b2836]. MetaNetX MNXR95145.
- Acyl carrier protein + ATP + Dodecanoate (n-C12:0) => AMP + Dodecanoyl-ACP (n-C12:0ACP) + Diphosphate in the cytosol. Acyl-[acyl-carrier-protein] synthetase  (n-C12:0) (EC 6.2.1.), encoded by acpP [b1094] and aas [b2836]. MetaNetX MNXR95146.
- Dodecanoyl-ACP (n-C12:0ACP) + H2O => Acyl carrier protein + Dodecanoate (n-C12:0) + H+ in the cytosol. Fatty-acyl-ACP hydrolase (EC 3.1.2.21), encoded by acpH [b0404]. MetaNetX MNXR99087.
- H+ + NADH + Trans-3-cis-7-myristoleoyl-[acyl-carrier protein] => NAD+ + Cis-tetradec-7-enoyl-[acyl-carrier protein] (n-C14:1) in the cytosol. Enoyl-[acyl-carrier-protein] reductase (NADH) (n-C14:1) (EC 1.3.1.9), encoded by fabI [b1288]. MetaNetX MNXR97853.
- H+ + NADH + Trans-3-cis-5-dodecenoyl-[acyl-carrier protein] => Cis-dodec-5-enoyl-[acyl-carrier protein] (n-C12:1) + NAD+ in the cytosol. Enoyl-[acyl-carrier-protein] reductase (NADH) (n-C12:1) (EC 1.3.1.9), encoded by fabI [b1288]. MetaNetX MNXR97849.
- H+ + NADPH + Trans-Dec-2-enoyl-[acyl-carrier protein] => Decanoyl-ACP (n-C10:0ACP) + NADP+ in the cytosol. Enoyl-[acyl-carrier-protein] reductase (NADPH) (n-C10:0) (EC 2.3.1.86), encoded by fabI [b1288]. MetaNetX MNXR97846.
- Decanoyl-ACP (n-C10:0ACP) + H2O => Acyl carrier protein + Decanoate (n-C10:0) + H+ in the cytosol. Fatty-acyl-ACP hydrolase (EC 3.1.2.21), encoded by acpH [b0404]. MetaNetX MNXR99086.
- H+ + NADH + Trans-Dec-2-enoyl-[acyl-carrier protein] => Decanoyl-ACP (n-C10:0ACP) + NAD+ in the cytosol. Enoyl-[acyl-carrier-protein] reductase (NADH) (n-C10:0) (EC 2.3.1.-), encoded by fabI [b1288]. MetaNetX MNXR97845.
- H2O + Octanoyl-ACP (n-C8:0ACP) => Acyl carrier protein + H+ + Octanoate (n-C8:0) in the cytosol. Fatty-acyl-ACP hydrolase (EC 3.1.2.21), encoded by acpH [b0404]. MetaNetX MNXR99125.
- H+ + NADPH + Trans-Tetradec-2-enoyl-[acyl-carrier protein] => Myristoyl-ACP (n-C14:0ACP) + NADP+ in the cytosol. Enoyl-[acyl-carrier-protein] reductase (NADPH) (n-C14:0) (EC 2.3.1.86), encoded by fabI [b1288]. MetaNetX MNXR97852.
- H+ + NADH + Trans-Dodec-2-enoyl-[acyl-carrier protein] => Dodecanoyl-ACP (n-C12:0ACP) + NAD+ in the cytosol. Enoyl-[acyl-carrier-protein] reductase (NADH) (n-C12:0) (EC 2.3.1.-), encoded by fabI [b1288]. MetaNetX MNXR97847.
- H+ + NADPH + Trans-3-cis-9-palmitoleoyl-[acyl-carrier protein] => Cis-hexadec-9-enoyl-[acyl-carrier protein] (n-C16:1) + NADP+ in the cytosol. Enoyl-[acyl-carrier-protein] reductase (NADPH) (n-C16:1) (EC 1.3.1.10), encoded by fabI [b1288]. MetaNetX MNXR97858.
- H+ + NADH + Trans-Hexadec-2-enoyl-[acyl-carrier protein] => NAD+ + Palmitoyl-ACP (n-C16:0ACP) in the cytosol. Enoyl-[acyl-carrier-protein] reductase (NADH) (n-C16:0) (EC 1.3.1.9), encoded by fabI [b1288]. MetaNetX MNXR97855.
- ATP [cytosol] + CoA [cytosol] + H+ [periplasm] + Octadecanoate (n-C18:0) [periplasm] => AMP [cytosol] + H+ [cytosol] + Diphosphate [cytosol] + Stearoyl-CoA (n-C18:0CoA) [cytosol]. Fatty-acid-CoA ligase (octadecanoate transport via vectoral Co-A coupling), encoded by fadK [b1701] or fadD [b1805]. Rhea 51723, 51720; MetaNetX MNXR99167.
- H2O + Stearoyl-CoA (n-C18:0CoA) => CoA + H+ + Octadecanoate (n-C18:0) in the cytosol. Fatty-acid-CoA thioesterase (octadecanoate) (EC 3.1.2.2), encoded by tesB [b0452]. Rhea 30142, 30140; KEGG R08174; MetaNetX MNXR99133.
- H2O + Undecaprenyl diphosphate => H+ + Phosphate + Undecaprenyl phosphate in the cytosol. Undecaprenyl-diphosphatase, encoded by ybjG [b0841] or pgpB [b1278] or bacA [b3057]. Rhea 17069, 17070; MetaNetX MNXR105042.
- H2O + Undecaprenyl diphosphate => H+ + Phosphate + Undecaprenyl phosphate in the periplasm. Undecaprenyl-diphosphatase (periplasm), encoded by pgpB [b1278] or bacA [b3057] or ybjG [b0841]. Rhea 17069, 17070; MetaNetX MNXR105042.
- ATP [cytosol] + CoA [cytosol] + H+ [periplasm] + Octanoate (n-C8:0) [periplasm] => AMP [cytosol] + H+ [cytosol] + Octanoyl-CoA (n-C8:0CoA) [cytosol] + Diphosphate [cytosol]. Fatty-acid-CoA ligase (octanoate transport via vectoral Co-A coupling), encoded by fadD [b1805] or fadK [b1701]. Rhea 51824, 51825; MetaNetX MNXR99206.
- H2O + Octanoyl-CoA (n-C8:0CoA) => CoA + H+ + Octanoate (n-C8:0) in the cytosol. Fatty-acid-CoA thioesterase (octanoate), encoded by tesB [b0452]. Rhea 30143, 30144; MetaNetX MNXR99140.
- ATP [cytosol] + CoA [cytosol] + H+ [periplasm] + Hexanoate (n-C6:0) [periplasm] => AMP [cytosol] + H+ [cytosol] + Hexanoyl-CoA (n-C6:0CoA) [cytosol] + Diphosphate [cytosol]. Fatty-acid-CoA ligase (hexanoate transport via vectoral Co-A coupling), encoded by fadD [b1805] or fadK [b1701]. MetaNetX MNXR99204.
- H2O + Hexanoyl-CoA (n-C6:0CoA) => CoA + H+ + Hexanoate (n-C6:0) in the cytosol. Fatty-acid-CoA thioesterase (hexanoate), encoded by tesB [b0452]. MetaNetX MNXR99139.
- ATP [cytosol] + CoA [cytosol] + Decanoate (n-C10:0) [periplasm] + H+ [periplasm] => AMP [cytosol] + Decanoyl-CoA (n-C10:0CoA) [cytosol] + H+ [cytosol] + Diphosphate [cytosol]. Fatty-acid-CoA ligase (decanoate transport via vectoral Co-A coupling), encoded by fadD [b1805] or fadK [b1701]. MetaNetX MNXR99142.
- Decanoyl-CoA (n-C10:0CoA) + H2O => CoA + Decanoate (n-C10:0) + H+ in the cytosol. Fatty-acid-CoA thioesterase (decanoate) (EC 3.1.2.2), encoded by tesB [b0452]. MetaNetX MNXR99127.
- ATP [cytosol] + CoA [cytosol] + Dodecanoate (n-C12:0) [periplasm] + H+ [periplasm] => AMP [cytosol] + Dodecanoyl-CoA (n-C12:0CoA) [cytosol] + H+ [cytosol] + Diphosphate [cytosol]. Fatty-acid-CoA ligase (dodecanoate transport via vectoral Co-A coupling), encoded by fadK [b1701] or fadD [b1805]. MetaNetX MNXR99144.
- Dodecanoyl-CoA (n-C12:0CoA) + H2O => CoA + Dodecanoate (n-C12:0) + H+ in the cytosol. Fatty-acid-CoA thioesterase (dodecanoate) (EC 3.1.2.2), encoded by tesB [b0452]. MetaNetX MNXR99128.
- ATP [cytosol] + CoA [cytosol] + H+ [periplasm] + Tetradecanoate (n-C14:0) [periplasm] => AMP [cytosol] + H+ [cytosol] + Diphosphate [cytosol] + Tetradecanoyl-CoA (n-C14:0CoA) [cytosol]. Fatty-acid-CoA ligase (tetradecanoate transport via vectoral Co-A coupling), encoded by fadK [b1701] or fadD [b1805]. MetaNetX MNXR99147.
- H2O + Tetradecanoyl-CoA (n-C14:0CoA) => CoA + H+ + Tetradecanoate (n-C14:0) in the cytosol. Fatty-acid-CoA thioesterase (tetradecanoate) (EC 3.1.2.2), encoded by tesB [b0452]. MetaNetX MNXR99129.
- 2 D-Alanine + ATP <=> ADP + D-Alanyl-D-alanine + H+ + Phosphate in the cytosol. D-alanine-D-alanine ligase (reversible) (EC 6.3.2.4), encoded by ddlA [b0381] or ddlB [b0092]. Rhea 11226, 11224; KEGG R01150; MetaNetX MNXR95678.
- ATP [cytosol] + CoA [cytosol] + H+ [periplasm] + Octadecenoate (n-C18:1) [periplasm] => AMP [cytosol] + H+ [cytosol] + Octadecenoyl-CoA (n-C18:1CoA) [cytosol] + Diphosphate [cytosol]. Fatty-acid-CoA ligase (octadecenoate transport via vectoral Co-A coupling), encoded by fadD [b1805] or fadK [b1701]. MetaNetX MNXR99173.
- H2O + Octadecenoyl-CoA (n-C18:1CoA) => CoA + H+ + Octadecenoate (n-C18:1) in the cytosol. Fatty-acid-CoA thioesterase (octadecenoate), encoded by tesB [b0452]. MetaNetX MNXR99134.
- ATP [cytosol] + CoA [cytosol] + H+ [periplasm] + Tetradecenoate (n-C14:1) [periplasm] => AMP [cytosol] + H+ [cytosol] + Diphosphate [cytosol] + Tetradecenoyl-CoA (n-C14:1CoA) [cytosol]. Fatty-acid-CoA ligase (tetradecenoate transport via vectoral Co-A coupling), encoded by fadK [b1701] or fadD [b1805]. MetaNetX MNXR99149.
- H2O + Tetradecenoyl-CoA (n-C14:1CoA) => CoA + H+ + Tetradecenoate (n-C14:1) in the cytosol. Fatty-acid-CoA thioesterase (tetradecenoate), encoded by tesB [b0452]. MetaNetX MNXR99130.
- ATP [cytosol] + CoA [cytosol] + H+ [periplasm] + Hexadecenoate (n-C16:1) [periplasm] => AMP [cytosol] + H+ [cytosol] + Hexadecenoyl-CoA (n-C16:1CoA) [cytosol] + Diphosphate [cytosol]. Fatty-acid-CoA ligase (hexadecenoate transport via vectoral Co-A coupling), encoded by fadD [b1805] or fadK [b1701]. MetaNetX MNXR99158.
- H2O + Hexadecenoyl-CoA (n-C16:1CoA) => CoA + H+ + Hexadecenoate (n-C16:1) in the cytosol. Fatty-acid-CoA thioesterase (hexadecenoate), encoded by tesB [b0452]. MetaNetX MNXR99132.
- Acetoacetyl-ACP + H+ + NADPH <=> (3R)-3-Hydroxyacyl-[acyl-carrier protein] + NADP+ in the cytosol. 3-oxoacyl-[acyl-carrier-protein] reductase (n-C4:0) (EC 1.1.1.100), encoded by fabG [b1093]. MetaNetX MNXR94950.
- (3R)-3-Hydroxyacyl-[acyl-carrier protein] => But-2-enoyl-[acyl-carrier protein] + H2O in the cytosol. 3-hydroxyacyl-[acyl-carrier-protein] dehydratase (n-C4:0) (EC 4.2.1.58), encoded by fabA [b0954] or fabZ [b0180]. MetaNetX MNXR94885.
- But-2-enoyl-[acyl-carrier protein] + H+ + NADPH => Butyryl-ACP (n-C4:0ACP) + NADP+ in the cytosol. Enoyl-[acyl-carrier-protein] reductase (NADPH) (n-C4:0) (EC 2.3.1.86), encoded by fabI [b1288]. MetaNetX MNXR97864.
- Butyryl-ACP (n-C4:0ACP) + H+ + Malonyl-[acyl-carrier protein] => 3-Oxohexanoyl-[acyl-carrier protein] + Acyl carrier protein + CO2 in the cytosol. 3-oxoacyl-[acyl-carrier-protein] synthase (n-C6:0) (EC 2.3.1.86), encoded by fabF [b1095] or fabB [b2323]. MetaNetX MNXR94963.
- 3-Oxohexanoyl-[acyl-carrier protein] + H+ + NADPH <=> (R)-3-Hydroxyhexanoyl-[acyl-carrier protein] + NADP+ in the cytosol. 3-oxoacyl-[acyl-carrier-protein] reductase (n-C6:0) (EC 2.3.1.86, 2.3.1.-, 2.3.1.85, 1.1.1.100), encoded by fabG [b1093]. KEGG R04953; MetaNetX MNXR94952.
- (R)-3-Hydroxyhexanoyl-[acyl-carrier protein] => H2O + Trans-Hex-2-enoyl-[acyl-carrier protein] in the cytosol. 3-hydroxyacyl-[acyl-carrier-protein] dehydratase (n-C6:0) (EC 2.3.1.85, 4.2.1.58, 2.3.1.86, 4.2.1.59, 2.3.1.-), encoded by fabA [b0954] or fabZ [b0180]. KEGG R04954; MetaNetX MNXR94887.
- H+ + NADPH + Trans-Hex-2-enoyl-[acyl-carrier protein] => Hexanoyl-ACP (n-C6:0ACP) + NADP+ in the cytosol. Enoyl-[acyl-carrier-protein] reductase (NADPH) (n-C6:0) (EC 2.3.1.86), encoded by fabI [b1288]. MetaNetX MNXR97866.
- H+ + Hexanoyl-ACP (n-C6:0ACP) + Malonyl-[acyl-carrier protein] => 3-Oxooctanoyl-[acyl-carrier protein] + Acyl carrier protein + CO2 in the cytosol. 3-oxoacyl-[acyl-carrier-protein] synthase (n-C8:0) (EC 2.3.1.86), encoded by fabB [b2323] or fabF [b1095]. MetaNetX MNXR94964.
- 3-Oxooctanoyl-[acyl-carrier protein] + H+ + NADPH <=> (R)-3-Hydroxyoctanoyl-[acyl-carrier protein] + NADP+ in the cytosol. 3-oxoacyl-[acyl-carrier-protein] reductase (n-C8:0) (EC 2.3.1.86, 2.3.1.-, 2.3.1.85, 1.1.1.100), encoded by fabG [b1093]. KEGG R04536; MetaNetX MNXR94953.
- (R)-3-Hydroxyoctanoyl-[acyl-carrier protein] => H2O + Trans-Oct-2-enoyl-[acyl-carrier protein] in the cytosol. 3-hydroxyacyl-[acyl-carrier-protein] dehydratase (n-C8:0) (EC 2.3.1.85, 4.2.1.58, 2.3.1.86, 4.2.1.61, 4.2.1.59, 2.3.1.-), encoded by fabA [b0954] or fabZ [b0180]. KEGG R04537; MetaNetX MNXR94888.
- H+ + NADPH + Trans-Oct-2-enoyl-[acyl-carrier protein] => NADP+ + Octanoyl-ACP (n-C8:0ACP) in the cytosol. Enoyl-[acyl-carrier-protein] reductase (NADPH) (n-C8:0) (EC 2.3.1.86), encoded by fabI [b1288]. MetaNetX MNXR97868.
- H+ + NADH + Trans-Oct-2-enoyl-[acyl-carrier protein] => NAD+ + Octanoyl-ACP (n-C8:0ACP) in the cytosol. Enoyl-[acyl-carrier-protein] reductase (NADH) (n-C8:0) (EC 2.3.1.-), encoded by fabI [b1288]. MetaNetX MNXR97867.
- H+ + NADH + Trans-Hex-2-enoyl-[acyl-carrier protein] => Hexanoyl-ACP (n-C6:0ACP) + NAD+ in the cytosol. Enoyl-[acyl-carrier-protein] reductase (NADH) (n-C6:0) (EC 2.3.1.-), encoded by fabI [b1288]. MetaNetX MNXR97865.
- But-2-enoyl-[acyl-carrier protein] + H+ + NADH => Butyryl-ACP (n-C4:0ACP) + NAD+ in the cytosol. Enoyl-[acyl-carrier-protein] reductase (NADH) (n-C4:0) (EC 2.3.1.-), encoded by fabI [b1288]. MetaNetX MNXR97863.
- 4-Deoxy-L-threo-5-hexosulose uronate => 2,5-Diketo-3-deoxy-D-gluconate in the cytosol. 5-keto-4-deoxyuronate isomerase, encoded by kduI [b2843].
- H2O + Isoprimeverose => D-Glucose + D-Xylose in the cytosol. ?-D-xyloside xylohydrolase, encoded by yicI [b3656].
- GDP-4-oxo-L-fucose + H+ + NADPH => GDP-L-fucose + NADP+ in the cytosol. GDP-4-oxo-L-fucose reductase (EC 1.1.1.271), encoded by fcl [b2052]. MetaNetX MNXR100393.
- GDP-D-mannose => GDP-4-dehydro-6-deoxy-D-mannose + H2O in the cytosol. GDP-D-mannose dehydratase (EC 4.2.1.47), encoded by gmd [b2053]. Rhea 23823, 23822; KEGG R00888; MetaNetX MNXR100377.
- GDP-4-dehydro-6-deoxy-D-mannose => GDP-4-oxo-L-fucose in the cytosol. GDP-4-dehydro-6-deoxy-D-mannose epimerase (EC 5), encoded by fcl [b2052]. MetaNetX MNXR100087.
- GDP + H+ + D-Mannose 1-phosphate => GDP-D-mannose + Phosphate in the cytosol. Mannose-1-phosphate guanylyltransferase (GDP) (EC 2.7.7.22), encoded by cpsB [b2049]. Rhea 12906, 12908; KEGG R00883; MetaNetX MNXR101376.
- GDP-D-mannose + H2O => GDP + H+ + D-Mannose in the cytosol. GDP-mannose mannosyl hydrolase, encoded by gmm [b2051]. Rhea 28102, 28104; MetaNetX MNXR100091.
- GDP-D-mannose + H2O => GMP + 2 H+ + D-Mannose 1-phosphate in the cytosol. GDP-mannose phyrophosphatase (EC 3.6.1.-, 3.6.1.21), encoded by nudK [b2467]. Rhea 27981, 27980; KEGG R00881; MetaNetX MNXR100092.